Stx8 (MGI:MGI:1890156)
GO-CAM causal activity model. Organism: Mus musculus.

Annotated activities:
- Stx8 has SNARE binding [sequence orthology: PMID 24550300]
- Stx8 acts causally upstream of or within cellular response to type II interferon [direct assay: PMID 19144319]
Other statements:
- Stx8 (located in phagocytic vesicle) [direct assay: PMID 19144319]